Rose Bengal
Bos taurus, Comparative Toxicogenomics Database, MeSH D012395

Rose Bengal binds to protein:
- ALB (PMID 537126)
